# Lincomycin
KEGG compound C06812

Properties
Formula: C18H34N2O6S
Exact mass: 406.2138
Mol weight: 406.54

Classification
Glycosides > S-glycosides

Comment
Same as: D00223

Cross-references
CAS: 154-21-2
PubChem: 9031
PDB-CCD: 3QB[PDBj]
NIKKAJI: J22.137F
